hsa-miR-365b-5p
Homo sapiens, miRTarBase

Content: experimentally tested microRNA to target interactions; genes are those of the organism named

Weak evidence from HITS-CLIP, PMID 19536157 (9):
- ADAP2 (ArfGAP with dual PH domains 2)
- AKR7A2 (aldo-keto reductase family 7 member A2)
- CIAO1 (cytosolic iron-sulfur assembly component 1)
- ERMAP (erythroblast membrane associated protein (Scianna blood group))
- GRIK3 (glutamate ionotropic receptor kainate type subunit 3)
- IL7R (interleukin 7 receptor)
- RNPEPL1 (arginyl aminopeptidase like 1)
- SLC22A12 (solute carrier family 22 member 12)
- SPRED3 (sprouty related EVH1 domain containing 3)

Weak evidence from HITS-CLIP, PMID 21572407 (7):
ESYT2 GMPS TUBD1 DNAJC18 C1RL FPGS TIPE1

Weak evidence from HITS-CLIP, PMID 23313552 (8):
- ZBTB46 (zinc finger and BTB domain containing 46)
- FEM1A (fem-1 homolog A)
- TBC1D13 (TBC1 domain family member 13)
- SLC35F5 (solute carrier family 35 member F5)
- ATP11A (ATPase phospholipid transporting 11A)
- DNAL1 (dynein axonemal light chain 1)
- ATP1B3 (ATPase Na+/K+ transporting subunit beta 3)
- IGSF9B (immunoglobulin superfamily member 9B)

Weak evidence from HITS-CLIP, PMID 23824327 (58):
- ALDH5A1 (aldehyde dehydrogenase 5 family member A1)
- ARHGAP26 (Rho GTPase activating protein 26)
- CAPZA2 (capping actin protein of muscle Z-line subunit alpha 2)
- CAV2 (caveolin 2)
- CCS (copper chaperone for superoxide dismutase)
- CD99 (CD99 molecule (Xg blood group))
- CEACAM5 (CEA cell adhesion molecule 5)
- CEP43 (centrosomal protein 43)
- CFAP298 (cilia and flagella associated protein 298)
- COMMD2 (COMM domain containing 2)
- CPE (carboxypeptidase E)
- CSRP1 (cysteine and glycine rich protein 1)
- DCTN5 (dynactin subunit 5)
- DPY19L4 (dpy-19 like 4)
- DUXA (double homeobox A)
- FBXO48 (F-box protein 48)
- GTF2H2 (general transcription factor IIH subunit 2)
- GTF2H2C (GTF2H2 family member C)
- HINFP (histone H4 transcription factor)
- ICA1L (islet cell autoantigen 1 like)
- INTU (inturned planar cell polarity protein)
- KCNK3 (potassium two pore domain channel subfamily K member 3)
- KREMEN1 (kringle containing transmembrane protein 1)
- LAT2 (linker for activation of T cells family member 2)
- LRRC58 (leucine rich repeat containing 58)
- MACC1 (MET transcriptional regulator MACC1)
- MASTL (microtubule associated serine/threonine kinase like)
- MRPL17 (mitochondrial ribosomal protein L17)
- MRPS16 (mitochondrial ribosomal protein S16)
- MRTO4 (MRT4 homolog, ribosome maturation factor)
- MTO1 (mitochondrial tRNA translation optimization 1)
- PHAX (phosphorylated adaptor for RNA export)
- PLPP3 (phospholipid phosphatase 3)
- RAB11FIP4 (RAB11 family interacting protein 4)
- RAB17 (RAB17, member RAS oncogene family)
- RDH13 (retinol dehydrogenase 13)
- RESF1 (retroelement silencing factor 1)
- RNF14 (ring finger protein 14)
- RRP7A (ribosomal RNA processing 7 homolog A)
- SAR1A (secretion associated Ras related GTPase 1A)
- SF3B1 (splicing factor 3b subunit 1)
- SGCD (sarcoglycan delta)
- SIRAL2 (SIR2 antiphage like 2)
- SLC25A33 (solute carrier family 25 member 33)
- SLC33A1 (solute carrier family 33 member 1)
- STAT3 (signal transducer and activator of transcription 3)
- TIAL1 (TIA1 cytotoxic granule associated RNA binding protein like 1)
- TMEM106B (transmembrane protein 106B)
- TONSL (tonsoku like, DNA repair protein)
- TRPC4AP (transient receptor potential cation channel subfamily C member 4 associated protein)
- TTC38 (tetratricopeptide repeat domain 38)
- VEZT (vezatin, adherens junctions transmembrane protein)
- WNT2B (Wnt family member 2B)
- ZMYM4 (zinc finger MYM-type containing 4)
- ZNF417 (zinc finger protein 417)
- ZNF454 (zinc finger protein 454)
- ZNF551 (zinc finger protein 551)
- ZNF573 (zinc finger protein 573)

Weak evidence from HITS-CLIP, PMID 24906430 (8):
RNF149 SYK SLC60A2 MCTS1 RRP36 DARS2 ZKSCAN1 STPG1

Weak evidence from HITS-CLIP, PMID 27418678 (4):
APBA1, DGKE, SLC1A5, TNFSF10

Weak evidence from HITS-CLIP, PMID 28735896 (1):
ARHGAP19-SLIT1

Weak evidence from PAR-CLIP, HITS-CLIP, PMID 21572407 (1):
- KLHL21 (kelch like family member 21)

Weak evidence from PAR-CLIP, PMID 20371350 (1):
- PARP1 (poly(ADP-ribose) polymerase 1)

Weak evidence from PAR-CLIP, PMID 21572407 (1):
- HNRNPC (heterogeneous nuclear ribonucleoprotein C)

Weak evidence from PAR-CLIP, PMID 22012620 (3):
- ANGEL2 (angel homolog 2)
- OIP5 (Opa interacting protein 5)
- ZNF563 (zinc finger protein 563)

Weak evidence from PAR-CLIP, PMID 22100165 (1):
- TMEM117 (transmembrane protein 117)

Weak evidence from PAR-CLIP, PMID 23446348 (2):
HMGA2, SLC25A37

Weak evidence from PAR-CLIP, PMID 23592263 (6):
CCDC117 ELL2 RAPGEF1 S1PR3 TPM3 UBE2Q1

Weak evidence from PAR-CLIP, PMID 24398324 (1):
CASP16P

Weak evidence from PAR-CLIP, PMID 26701625 (6):
- NUCB1 (nucleobindin 1)
- MAZ (MYC associated zinc finger protein)
- STK10 (serine/threonine kinase 10)
- ZFAND3 (zinc finger AN1-type containing 3)
- SEMA6B (semaphorin 6B)
- ZC3H7B (zinc finger CCCH-type containing 7B)

Weak evidence from PAR-CLIP, PMID 27292025 (9):
- SLC43A2 (solute carrier family 43 member 2)
- TLR10 (toll like receptor 10)
- TIGD2 (tigger transposable element derived 2)
- PROSER2 (proline and serine rich 2)
- C3 (complement C3)
- FKTN (fukutin)
- CENPM (centromere protein M)
- MED29 (mediator complex subunit 29)
- NOP53 (NOP53 ribosome biogenesis factor)
